A KEGG ortholog group

Functional classification:
- KEGG Orthology (KO) > Not Included in Pathway or Brite > Unclassified: metabolism > Enzymes with EC numbers
- Enzymes > 3. Hydrolases > 3.5  Acting on carbon-nitrogen bonds, other than peptide bonds > 3.5.1  In linear amides > 3.5.1.115  this ortholog

This ortholog is mycothiol S-conjugate amidase.
KEGG ortholog K18455
Symbol: mca
EC: 3.5.1.115

Genes in model organisms:
- Mycobacterium tuberculosis H37Rv: mca

Cross-references:
- COG: COG2120

References:
- Steffek M et al. Characterization of Mycobacterium tuberculosis mycothiol S-conjugate amidase. Biochemistry 42:12067-76 (2003) doi:10.1021/bi030080u
